(R)-limonene synthase
Rhea reaction RHEA:10940

Enzyme classification: EC 4.2.3.20, (R)-limonene synthase
Equation: (2E)-geranyl diphosphate = (4R)-limonene + diphosphate
Left side:
- (2E)-geranyl diphosphate [geranyl diphosphate(3−)]: CHEBI:58057; formula C10H17O7P2, charge -3; SMILES CC(C)=CCC/C(C)=C/COP(=O)([O-])OP(=O)([O-])[O-]
Right side:
- (4R)-limonene: CHEBI:15382; formula C10H16, charge 0; SMILES C=C(C)[C@H]1CC=C(C)CC1
- diphosphate [diphosphate(3−)]: CHEBI:33019; formula HO7P2, charge -3; SMILES O=P([O-])([O-])OP(=O)([O-])O
Reaction SMILES (left to right): CC(C)=CCC/C(C)=C/COP(=O)([O-])OP(=O)([O-])[O-]>>[H][C@]1(C(=C)C)CC=C(C)CC1.O=P([O-])([O-])OP(=O)([O-])O
Status: approved, chemically balanced.
Gene Ontology function: GO:0034002 (R)-limonene synthase activity
Cross-references: MetaCyc 4.2.3.20-RXN; KEGG R06120
Specific form of: (2E)-geranyl diphosphate = limonene + diphosphate (RHEA:68640)

Enzymes curated in Swiss-Prot (6 proteins, 6 organisms):
- Cannabis sativa (Hemp) (Marijuana): TPS1, (-)-limonene synthase TPS1, chloroplastic (A7IZZ1; physiological direction left-to-right; experimental; PMID:31138625)
- Citrus limon (Lemon) (Citrus medica var. limon): (R)-limonene synthase 1, chloroplastic (Q8L5K3; experimental; PMID:12084056)
- Citrus sinensis (Sweet orange) (Citrus aurantium var. sinensis): (R)-limonene synthase 1, chloroplastic (A0A1C9J6A7; experimental; PMID:28272875, PMID:28272876)
- Lavandula angustifolia (Lavender): (R)-limonene synthase (Q2XSC6; experimental; PMID:17662687)
- Origanum vulgare (Wild marjoram): TPS4, Bicyclo-germacrene synthase (E2E2N7; physiological direction left-to-right; experimental; PMID:20419468)
- Toona sinensis (Chinese mahogany) (Cedrela sinensis): TPS1, Sesquiterpene synthase 1 (I7GPX8; physiological direction left-to-right; experimental; PMID:23072391)

Literature: PMID:12084056, PMID:9662532, PMID:11305598, PMID:20657015, PMID:17662687
